Type: protein
Organism: Homo sapiens

Targets:
1. [this protein] up-regulates Epithelial-mesenchymal_transition (phenotype) (indirect). PMID 29305973
2. [this protein] stabilizes COL4A4 by catalytic activity. PMID 29305973

Regulator: PXDN
Identifier: Q92626
Protein name: Peroxidasin homolog